Pathway figure: Mechanism and activation of the Hippo pathway through phase separation
Paper: Emerging regulatory mechanisms and functions of biomolecular condensates: implications for therapeutic targets. Soyoung Jeon, et al. Signal Transduct Target Ther. 2025;10(NA). PMC11701242, F3
Automatic matches of the figure's words to Homo sapiens gene names (unchecked): AMOT, MST1, SLMAP, LATS2, LATS1

Caption: Mechanism and activation of the Hippo pathway through phase separation. Dynamic regulation of the Hippo pathway through phosphorylation events and the assembly of either activating or inhibiting condensates via phase separation, demonstrating the critical balance required for proper pathway function. a When the Hippo signaling pathway is active, MST1/2 initiates the activation of LATS1/2 by triggering phosphorylation events. AMOT (Angiomotin) and KIBRA also play roles in inactivating YAP/TAZ via phosphorylating MST1/2 and LATS1/2, respectively. The phosphorylated LATS1/2 kinases inhibit YAP/TAZ by phosphorylating them and controlling their subcellular localization. Phosphorylated YAP/TAZ is sequestered in the cytoplasm by binding to 14-3-3, and eventually undergoes proteasomal degradation. Conversely, when Hippo signaling is deactivated, the STRIPAK complex regulates MST1/2 by phosphorylation, which suppresses the phosphorylation cascade, allowing YAP/TAZ to translocate to the nucleus. Once inside the nucleus, YAP/TAZ form complexes with TEAD transcription factors to activate the expression of their target genes. b Under normal conditions, the SLMAP-SIKE-STRIPAK complex assembles into a condensate that inactivates the Hippo pathway by preventing MST1/2 phosphorylation. However, during Hippo pathway activation, AMOT and KIBRA form condensates with MST1/2, LATS1/2, and YAP. When these activating condensates form, they inhibit the SLMAP-SIKE-STRIPAK condensate and lead to the generation of Hippo-activating condensates containing AMOT, KIBRA, and MST1/2. These coalesced condensates facilitate the phosphorylation of YAP/TAZ, thereby promoting Hippo pathway activation
